Lens morphogenesis in camera-type eye enabled by tapt1a and tapt1b Drer
Organism: Danio rerio
Type: Gene Ontology causal activity model

Activities:
1. activity of tapt1a [genetic interaction: PMID 36697720]
   is causally upstream of or within lens morphogenesis in camera-type eye [genetic interaction: PMID 36697720]
2. activity of tapt1b [genetic interaction: PMID 36697720]
   is causally upstream of or within lens morphogenesis in camera-type eye [genetic interaction: PMID 36697720]
3. activity of tapt1a [genetic interaction: PMID 36697720]
   is causally upstream of or within retina layer formation [genetic interaction: PMID 36697720]
4. activity of tapt1b [genetic interaction: PMID 36697720]
   is causally upstream of or within retina layer formation [genetic interaction: PMID 36697720]
5. activity of tapt1a [genetic interaction: PMID 36697720]
   is causally upstream of or within developmental pigmentation [genetic interaction: PMID 36697720]
6. activity of tapt1b [genetic interaction: PMID 36697720]
   is causally upstream of or within developmental pigmentation [genetic interaction: PMID 36697720]
Other statements:
- developmental pigmentation
- molecular_function
- tapt1a
- tapt1b

Gene products: tapt1a, tapt1b